Caption: This figure illustrates the ways in which the mTOR signaling pathway contributes to bone (a) or kidney (b) regeneration. (a) mTOR activity (mTORC1 and mTORC2) is required for osteoblast and osteoclast differentiation. mTORC1 is activated by bone morphogenetic protein (BMP), insulin-like growth factor 1 (IGF-1) and Wnt signaling. mTORC1 inhibition promotes stem cell maintenance and autophagy while mTORC2 inhibition leads to cell fate change. (b) In the kidney, hypertrophic recovery depends on mTORC1 activity. mTOR activity has been correlated to stem cell depletion such as that mTOR inhibition (purple) might play a role in maintaining kidney progenitors.
Paper: mTOR Signaling at the Crossroad between Metazoan Regeneration and Human Diseases. Yasmine Lund-Ricard, et al. Int J Mol Sci. 2020 Apr;21(8):2718. PMC7216262, F5
Pathway figure: This figure illustrates the ways in which the mTOR signaling pathway contributes to bone (a) or kidney (b) regeneration
